2-dehydro-3-deoxy-D-gluconate aldolase
Rhea reaction RHEA:35583

Enzyme classification: EC 4.1.2.51, 2-dehydro-3-deoxy-D-gluconate aldolase
Equation: 2-dehydro-3-deoxy-D-gluconate = D-glyceraldehyde + pyruvate
Left side:
- 2-dehydro-3-deoxy-D-gluconate: CHEBI:57990; formula C6H9O6, charge -1; SMILES O=C([O-])C(=O)C[C@H](O)[C@H](O)CO
Right side:
- D-glyceraldehyde: CHEBI:17378; formula C3H6O3, charge 0; SMILES O=C[C@H](O)CO
- pyruvate: CHEBI:15361; formula C3H3O3, charge -1; SMILES CC(=O)C(=O)[O-]
Reaction SMILES (left to right): O=C([O-])C(=O)C[C@H](O)[C@H](O)CO>>[H]C(=O)[C@H](O)CO.CC(=O)C(=O)[O-]
Status: approved, chemically balanced.
Gene Ontology function: GO:0061677 2-dehydro-3-deoxy-D-gluconate aldolase activity
Cross-references: EcoCyc DHDOGALDOL-RXN; MetaCyc DHDOGALDOL-RXN; KEGG R08570
Comment: Published in: DOI=10.1039/C6GC02652D de Berardinis V., Guerard-Helaine C., Darii E., Bastard K., Helaine V., Mariage A., Petit J.-L., Poupard N., Sanchez-Moreno I., Stam M., Gefflaut T., Salanoubat M., Lemaire M. Expanding the reaction space of aldolases using hydroxypyruvate as a nucleophilic substrate Green Chem. 19:519-526 (2017)

Enzymes curated in Swiss-Prot (13 proteins, 11 organisms):
- Actinobacillus pleuropneumoniae (Haemophilus pleuropneumoniae): hpc, Hydroxypyruvate/pyruvate aldolase (B4XH86; experimental)
- Agrobacterium fabrum (strain C58 / ATCC 33970) (Agrobacterium tumefaciens (strain C58)): Atu1014, Hydroxypyruvate/pyruvate aldolase (A9CJL2; experimental)
- Cupriavidus necator (strain ATCC 17699 / DSM 428 / KCTC 22496 / NCIMB 10442 / H16 / Stanier 337) (Ralstonia eutropha): H16_B1180, Hydroxypyruvate/pyruvate aldolase (Q0K203; experimental)
- Escherichia coli (strain ATCC 8739 / DSM 1576 / NBRC 3972 / NCIMB 8545 / WDCM 00012 / Crooks): hpcH, 4-hydroxy-2-oxo-heptane-1,7-dioate aldolase (B1IS70; experimental)
- Escherichia coli (strain K12): garL, 5-keto-4-deoxy-D-glucarate aldolase (P23522; experimental); yagE, Putative 2-dehydro-3-deoxy-D-gluconate aldolase YagE (P75682; experimental; PMID:21294156); rhmA, 2-keto-3-deoxy-L-rhamnonate aldolase (P76469; experimental)
- Escherichia coli O7:K1 (strain IAI39 / ExPEC): garL, 5-keto-4-deoxy-D-glucarate aldolase (B7NJZ1; experimental)
- Paraburkholderia phytofirmans (strain DSM 17436 / LMG 22146 / PsJN) (Burkholderia phytofirmans): Bphyt_0320, Hydroxypyruvate/pyruvate aldolase Bphyt_0320 (B2T1L6; experimental)
- Picrophilus torridus (strain ATCC 700027 / DSM 9790 / JCM 10055 / NBRC 100828 / KAW 2/3): PTO1279, 2-dehydro-3-deoxy-D-gluconate/2-dehydro-3-deoxy-phosphogluconate aldolase (Q6KZI8; experimental; PMID:20023024)
- Pseudomonas aeruginosa: PA50071_1, Hydroxypyruvate/pyruvate aldolase (A0A081HJP9; experimental)
- Roseovarius nubinhibens (strain ATCC BAA-591 / DSM 15170 / ISM): ISM_08390, Hydroxypyruvate/pyruvate aldolase (A3SLS0; experimental)
- Thermoproteus tenax: kdgA, 2-dehydro-3-deoxy-D-gluconate/2-dehydro-3-deoxy-phosphogluconate aldolase (Q704D1; experimental; PMID:15869466, PMID:18186475)

Literature: PMID:20023024
